Receptor: HSPA1B
Organism: Homo sapiens
Protein name: Heat shock 70 kDa protein 1B

Ligands in cell-cell communication lists:
1. GRN (Progranulin): listed by Qiao 2014
2. HMGB1 (High mobility group protein B1): listed by Qiao 2014